2 7-demethylsiderin + NADPH + O2 = orlandin + NADP(+) + 2 H2O
Rhea reaction RHEA:62800

Left side:
- 2 x 7-demethylsiderin: CHEBI:145991; formula C11H10O4, charge 0; SMILES COc1cc(=O)oc2cc(O)cc(C)c12
- NADPH [NADPH(4−)]: CHEBI:57783; formula C21H26N7O17P3, charge -4; SMILES NC(=O)C1=CN([C@@H]2O[C@H](COP(=O)([O-])OP(=O)([O-])OC[C@H]3O[C@@H](n4cnc5c(N)ncnc54)[C@H](OP(=O)([O-])[O-])[C@@H]3O)[C@@H](O)[C@H]2O)C=CC1
- O2 [dioxygen]: CHEBI:15379; formula O2, charge 0; SMILES O=O
Right side:
- orlandin [orlandin(1−)]: CHEBI:145992; formula C22H17O8, charge -1; SMILES COc1cc(=O)oc2c(-c3c(O)cc(C)c4c(OC)cc(=O)oc34)c([O-])cc(C)c12
- NADP(+) [NADP(3−)]: CHEBI:58349; formula C21H25N7O17P3, charge -3; SMILES NC(=O)c1ccc[n+]([C@@H]2O[C@H](COP(=O)([O-])OP(=O)([O-])OC[C@H]3O[C@@H](n4cnc5c(N)ncnc54)[C@H](OP(=O)([O-])[O-])[C@@H]3O)[C@@H](O)[C@H]2O)c1
- 2 x H2O [water]: CHEBI:15377; formula H2O, charge 0; SMILES O
Reaction SMILES (left to right): COC1=CC(=O)OC2=C1C(C)=CC(O)=C2.COC1=CC(=O)OC2=C1C(C)=CC(O)=C2.NC(=O)C1=CN([C@@H]2O[C@H](COP(=O)([O-])OP(=O)([O-])OC[C@H]3O[C@@H](N4C=NC5=C4N=CN=C5N)[C@H](OP(=O)([O-])[O-])[C@@H]3O)[C@@H](O)[C@H]2O)C=CC1.O=O>>COC1=CC(=O)OC2=C1C(C)=CC([O-])=C2C1=C(O)C=C(C)C2=C1OC(=O)C=C2OC.NC(=O)C1=CC=C[N+]([C@@H]2O[C@H](COP(=O)([O-])OP(=O)([O-])OC[C@H]3O[C@@H](N4C=NC5=C4N=CN=C5N)[C@H](OP(=O)([O-])[O-])[C@@H]3O)[C@@H](O)[C@H]2O)=C1.[H]O[H].[H]O[H]
Status: approved, chemically balanced.

Enzymes curated in Swiss-Prot (1 proteins, 1 organisms):
- Aspergillus niger (strain ATCC MYA-4892 / CBS 513.88 / FGSC A1513): ktnC, Bicoumarin synthase ktnC (A2QK67; physiological direction left-to-right; experimental; PMID:26389790)

Literature: PMID:26389790
